EC 1.11.1.21: catalase-peroxidase (BRENDA) (part 4 of 7)
Reaction: 2 H2O2

Jakopitsch, C.; Auer, M.; Regelsberger, G.; Jantschko, W.; Furtmüller, P.; Rüker, F.; Obinger, C. The catalytic role of the distal site asparagine-histidine couple in catalase-peroxidases (2003), Eur. J. Biochem., 270, 1006-1013.
Organisms: Synechocystis sp.
Substrates and products: guaiacol + H2O2 -> tetraguaiacol + H2O; H2O2 -> O2 + H2O; o-dianisidine + H2O2 -> oxidized o-dianisidine + H2O
Cofactors: heme
Inhibitors (-): cyanide
KM: 1.7 mM for H2O2 (catalase activity, mutant enzyme N153A, in 50 mM phosphate buffer, pH 7.0, and 30°C); 2.3 mM for H2O2 (catalase activity, mutant enzyme N153D, in 50 mM phosphate buffer, pH 7.0, and 30°C); 4.1 mM for H2O2 (catalase activity, wild type enzyme, in 50 mM phosphate buffer, pH 7.0, and 30°C)
kcat: 200 s-1 for H2O2 (catalase activity, mutant enzyme N153A, in 50 mM phosphate buffer, pH 7.0, and 30°C); 580 s-1 for H2O2 (catalase activity, mutant enzyme N153D, in 50 mM phosphate buffer, pH 7.0, and 30°C); 3500 s-1 for H2O2 (catalase activity, wild type enzyme, in 50 mM phosphate buffer, pH 7.0, and 30°C)
kcat/KM: 120 mM-1 s-1 for H2O2 (catalase activity, mutant enzyme N153A, in 50 mM phosphate buffer, pH 7.0, and 30°C); 250 mM-1 s-1 for H2O2 (catalase activity, mutant enzyme N153D, in 50 mM phosphate buffer, pH 7.0, and 30°C); 850 mM-1 s-1 for H2O2 (catalase activity, wild type enzyme, in 50 mM phosphate buffer, pH 7.0, and 30°C)
Specific activity: 0.55 µmol/min/mg (peroxidase activity, using guaiacol as substrate, mutant enzyme N153A, in 50 mM phosphate buffer, pH 7.0, and 30°C); 0.6 µmol/min/mg (peroxidase activity, using guaiacol as substrate, mutant enzyme N153D, in 50 mM phosphate buffer, pH 7.0, and 30°C); 0.6 µmol/min/mg (peroxidase activity, using guaiacol as substrate, wild type enzyme, in 50 mM phosphate buffer, pH 7.0, and 30°C); 1.9 µmol/min/mg (peroxidase activity, using o-dianisidine as substrate, mutant enzyme N153A, in 50 mM phosphate buffer, pH 7.0, and 30°C); 3.8 µmol/min/mg (peroxidase activity, using o-dianisidine as substrate, wild type enzyme, in 50 mM phosphate buffer, pH 7.0, and 30°C); 4.3 µmol/min/mg (peroxidase activity, using o-dianisidine as substrate, mutant enzyme N153D, in 50 mM phosphate buffer, pH 7.0, and 30°C)
Variants: N153A (the mutant shows 6% of wild type catalase activity and exhibits an overall peroxidase activity similar with wild type KatG); N153D (the mutant shows 16.5% of wild type catalase activity and exhibits an overall peroxidase activity similar with wild type KatG)
pH optimum: 6.5
Names used: KatG

Kengen, S.W.; Bikker, F.J.; Hagen, W.R.; de Vos, W.M.; van der Oost, J. Characterization of a catalase-peroxidase from the hyperthermophilic archaeon Archaeoglobus fulgidus (2001), Extremophiles, 5, 323-332.
Organisms: Archaeoglobus fulgidus
Protein: katG (O28050)
Substrates and products: 2,2'-azino-bis(3-ethylbenzthiazoline-6-sulfonic acid) + H2O2 -> oxidized 2,2'-azino-bis(3-ethylbenzthiazoline-6-sulfonic acid) + H2O; 2,4-dichlorophenol + H2O2 -> ?; 3,3'-diaminobenzidine + H2O2 -> oxidized 3,3'-diaminobenzidine + H2O; 3,3'-dimethoxybenzidine + H2O2 -> oxidized 3,3'-dimethoxybenzidine + H2O; 4-phenylenediamine + H2O2 -> oxidized 4-phenylenediamine + H2O; aminoantipyrine + H2O2 -> oxidized aminoantipyrine + H2O; H2O2 -> O2 + H2O; no activity is detected with NADH or NADPH; the catalase activity strongly exceeds the peroxidase activity; o-dianisidine + H2O2 -> oxidized o-dianisidine + H2O
Cofactors: heme (the enzyme possesses 0.25 heme per subunit)
Inhibitors (-): 3-Amino-1,2,4-triazole; azide (inhibits the peroxidase activity of the enzyme); cyanide (inhibits the peroxidase activity of the enzyme); H2O2 (at a H2O2 concentration of 1 mM, a half-life of inactivation of approximately 60 s is observed, 2,2'-azino-bis(3-ethylbenzthiazoline-6-sulfonic acid) protects the enzyme from inactivation by H2O2); hydroxylamine (inhibits the peroxidase activity of the enzyme)
IC50: 0.02 mM for hydroxylamine (catalase activity, in 50 mM potassium phosphate/sodium citrate buffer, pH 4.5, at 80°C); 0.025 mM for azide (catalase activity, in 50 mM potassium phosphate/sodium citrate buffer, pH 4.5, at 80°C); 0.15 mM for azide (peroxidase activity, in 50 mM potassium phosphate/sodium citrate buffer, pH 4.5, at 80°C); 1 mM for cyanide (catalase activity, in 50 mM potassium phosphate/sodium citrate buffer, pH 4.5, at 80°C); 1 mM for cyanide (peroxidase activity, in 50 mM potassium phosphate/sodium citrate buffer, pH 4.5, at 80°C); 1.5 mM for hydroxylamine (peroxidase activity, in 50 mM potassium phosphate/sodium citrate buffer, pH 4.5, at 80°C); 6 mM for 3-Amino-1,2,4-triazole (catalase activity, in 50 mM potassium phosphate/sodium citrate buffer, pH 4.5, at 80°C); 30 mM for 3-Amino-1,2,4-triazole (peroxidase activity, in 50 mM potassium phosphate/sodium citrate buffer, pH 4.5, at 80°C)
KM: 0.85 mM for H2O2 (peroxidase activity, 50 mM potassium phosphate/sodium citrate buffer, pH 4.5, at 80°C)
Specific activity: 0.45 µmol/min/mg (peroxidase activity from crude extract, in 50 mM potassium phosphate/sodium citrate buffer, pH 4.5, at 80°C); 23.3 µmol/min/mg (peroxidase activity after 3.17fold purification, in 50 mM potassium phosphate/sodium citrate buffer, pH 4.5, at 80°C); 2375 µmol/min/mg (catalase activity after heat treatment of the crude extract, in 50 mM potassium phosphate/sodium citrate buffer, pH 6.0, at 70°C); 6922 µmol/min/mg (catalase activity after 2.91fold purification, in 50 mM potassium phosphate/sodium citrate buffer, pH 6.0, at 70°C)
Subunits: homodimer (2 * 85000, SDS-PAGE); homodimer (2 * 84900, calculated from amino acid sequence)
Molecular weight: 84900 Da (2 * 84900, calculated from amino acid sequence); 85000 Da (2 * 85000, SDS-PAGE); 169000 Da (gel filtration)
pH optimum: 4.5 (peroxidase activity); 6 (catalase activity)
Temperature optimum: 70 °C (catalase activity); 80 °C (peroxidase activity)
Cloning: expressed in Escherichia coli BL21(DE3) cells
Purification: Q-Sepharose column chromatography, hydroxyapatite column chromatography, Mono Q column chromatography, and Superdex 200 gel filtration

Vlasits, J.; Jakopitsch, C.; Schwanninger, M.; Holubar, P.; Obinger, C. Hydrogen peroxide oxidation by catalase-peroxidase follows a non-scrambling mechanism (2007), FEBS Lett., 581, 320-324.
Organisms: Mycobacterium tuberculosis, Synechocystis sp.
Substrates and products: H2O2 -> O2 + H2O [Mycobacterium tuberculosis, Synechocystis sp.]
Cofactors: heme [Mycobacterium tuberculosis, Synechocystis sp.]
kcat: 2 s-1 for H2O2 (catalase activity, mutant enzyme H123E, in 100 mM phosphate buffer, pH 7.0, at 23°C) [Synechocystis sp.]; 6 s-1 for H2O2 (catalase activity, mutant enzyme Y249F, in 100 mM phosphate buffer, pH 7.0, at 23°C) [Synechocystis sp.]; 170 s-1 for H2O2 (catalase activity, mutant enzyme R439A, in 100 mM phosphate buffer, pH 7.0, at 23°C) [Synechocystis sp.]; 200 s-1 for H2O2 (catalase activity, mutant enzyme D152S, in 100 mM phosphate buffer, pH 7.0, at 23°C) [Synechocystis sp.]; 3500 s-1 for H2O2 (catalase activity, wild type enzyme, in 100 mM phosphate buffer, pH 7.0, at 23°C) [Synechocystis sp.]; 6000 s-1 for H2O2 (catalase activity, wild type enzyme, in 100 mM phosphate buffer, pH 7.0, at 23°C) [Mycobacterium tuberculosis]
Variants: D152S (mutant with very low catalase activity) [Synechocystis sp.]; H123E (mutant with very low catalase activity) [Synechocystis sp.]; R439A (mutant with very low catalase activity) [Synechocystis sp.]; W122F (mutant without catalase activity) [Synechocystis sp.]; Y249F (mutant with very low catalase activity) [Synechocystis sp.]
Names used: KatG [Mycobacterium tuberculosis, Synechocystis sp.]

Italiani, V.C.; Braz, V.S.; Xiao, H.; Steinman, H.M.; Marques, M.V. Catalase-peroxidase activity is decreased in a Caulobacter crescentus rho mutant (2010), FEMS Microbiol. Lett., 303, 48-54.
Organisms: Caulobacter vibrioides
Natural substrates and products: H2O2 -> O2 + H2O
Function: malfunction (catalase-peroxidase activity is decreased in a Caulobacter crescentus rho::TN5 mutant)
Expression: down-regulated (the KatG catalase activity of the rho mutant strain is drastically decreased); up-regulated (transcription of the KatG gene is increased in the rho::Tn5 mutant)
Names used: catalase-peroxidase; KatG

Appleby, C.; Poole, R. Characterization of a soluble catalase-peroxidase hemoprotein b-590, previously identified as cytochrome a1 from Bradyrhizobium japonicum bacteroids (1991), FEMS Microbiol. Lett., 78, 325-331.
Organisms: Bradyrhizobium japonicum, Bradyrhizobium japonicum CC705
Substrates and products: guaiacol + H2O2 -> tetraguaiacol + H2O [Bradyrhizobium japonicum, Bradyrhizobium japonicum CC705]; H2O2 -> O2 + H2O [Bradyrhizobium japonicum, Bradyrhizobium japonicum CC705]; o-dianisidine + H2O2 -> oxidized o-dianisidine + H2O [Bradyrhizobium japonicum, Bradyrhizobium japonicum CC705]; reduced 2,3',6'-trichloroindophenol + H2O2 -> oxidized 2,3',6'-trichloroindophenol + H2O [Bradyrhizobium japonicum, Bradyrhizobium japonicum CC705]
Cofactors: heme (the enzyme lacks heme a and is a high-spin ferric protohemoprotein) [Bradyrhizobium japonicum]
KM: 6.7 mM for H2O2 (catalase activity, pH and temperature not specified in the publication) [Bradyrhizobium japonicum]
Function: physiological function (hemoprotein b-590 plays a role in removal of peroxides generated during respiration) [Bradyrhizobium japonicum]
Subunits: homodimer (2 * 68000, gel filtration) [Bradyrhizobium japonicum]
Molecular weight: 68000 Da (2 * 68000, gel filtration) [Bradyrhizobium japonicum]; 136000 Da (gel filtration) [Bradyrhizobium japonicum]
pI: 5.8-6.4 [Bradyrhizobium japonicum]
Purification: ammonium sulfate precipitation, DEAE-Sepharose column chromatography, and Sephacryl S300 gel filtration [Bradyrhizobium japonicum]
Names used: hemoprotein b-590 [Bradyrhizobium japonicum]

Loewen, P.C.; Triggs, B.L.; George, C.S.; Hrabarchuk, B.E. Genetic mapping of katG, a locus that affects synthesis of the bifunctional catalase-peroxidase hydroperoxidase I in Escherichia coli (1985), J. Bacteriol., 162, 661-667.
Organisms: Escherichia coli
Substrates and products: H2O2 -> O2 + H2O
Cofactors: heme
Subunits: homodimer (2 * 84000, SDS-PAGE)
Molecular weight: 84000 Da (2 * 84000, SDS-PAGE); 165000 Da (gel filtration)
Names used: HPI

Steinman, H.M.; Fareed, F.; Weinstein, L. Catalase-peroxidase of Caulobacter crescentus: function and role in stationary-phase survival (1997), J. Bacteriol., 179, 6831-6836.
Organisms: Caulobacter vibrioides
Protein: katG (O31066)
Substrates and products: H2O2 -> O2 + H2O; o-dianisidine + H2O2 -> oxidized o-dianisidine + H2O
Function: malfunction (the null katG mutation has little effect on the growth rate in the absence of added H2O2. However, growth inhibition is evident with low levels of exogenous H2O2); physiological function (the catalatic and/or peroxidatic activity of KatG is important in reducing H2O2 concentration to a steady-state level compatible with sustained exponential growth. Catalase-peroxidase clearly plays a critical role in stationary-phase survival)
Expression: up-regulated (the katG gene is induced by hydrogen peroxide, KatG activity is constant throughout exponential growth and is induced 50fold in the stationary phase)
Cloning: expressed in Escherichia coli DH5alpha cells
Names used: KatG

Tichy, M.; Vermaas, W. In vivo role of catalase-peroxidase in Synechocystis sp. strain PCC 6803 (1999), J. Bacteriol., 181, 1875-1882.
Organisms: Synechocystis sp.
Protein: katG (P73911)
Substrates and products: H2O2 -> O2 + H2O
Cofactors: heme
KM: 2.8 mM for H2O2 (wild type enzyme, in 25 mM HEPES-NaOH buffer (pH 7.0) at 25°C)
Function: malfunction (although the rate of H2O2 decomposition is about 30times lower in the katG deletion mutant than in the wild type, the strain has a normal phenotype and its doubling time as well as its resistance to H2O2 and methyl viologen are indistinguishable from those of the wild type); physiological function (catalase-peroxidase has a protective role against environmental H2O2)
Names used: KatG

Jittawuttipoka, T.; Buranajitpakorn, S.; Vattanaviboon, P.; Mongkolsuk, S. The catalase-peroxidase KatG is required for virulence of Xanthomonas campestris pv. campestris in a host plant by providing protection against low levels of H2O2 (2009), J. Bacteriol., 191, 7372-7377.
Organisms: Xanthomonas campestris pv. campestris
Cofactors: heme
Function: malfunction (a knockout mutation in katG that causes loss of catalase-peroxidase activity correlates with increased susceptibility to H2O2 and a superoxide generator and is avirulent in a plant model system. The katG mutant shows a 10fold increase in resistance to tert-butyl hydroperoxide compared with the wild type strain); physiological function (KatG is required for virulence of Xanthomonas campestris pv. campestris in a Chinese radish host plant by providing protection against low levels of H2O2)
Expression: up-regulated (the levels of katG transcripts are markedly increased in cells treated with a superoxide generator, menadione (0.1 mM), and to a lesser extent in those treated with organic hydroperoxides (0.1 mM tert-butyl hydroperoxide or cumene hydroperoxide) or H2O2 (0.1 mM). OxyR binds in the vicinity of the katG promoter and regulates its expression)
Names used: KatG

Marcinkeviciene, J.A.; Magliozzo, R.S.; Blanchard, J.S. Purification and characterization of the Mycobacterium smegmatis catalase-peroxidase involved in isoniazid activation (1995), J. Biol. Chem., 270, 22290-22295.
Organisms: Mycolicibacterium smegmatis, Mycolicibacterium smegmatis mc(2)155 / ATCC 700084
Substrates and products: 2,2'-azino-bis(3-ethylbenzthiazoline-6-sulfonic acid) + H2O2 -> oxidized 2,2'-azino-bis(3-ethylbenzthiazoline-6-sulfonic acid) + H2O [Mycolicibacterium smegmatis]; 3,3'-diaminobenzidine + H2O2 -> oxidized 3,3'-diaminobenzidine + H2O [Mycolicibacterium smegmatis]; H2O2 -> O2 + H2O [Mycolicibacterium smegmatis, Mycolicibacterium smegmatis mc(2)155 / ATCC 700084]; the enzyme is very slowly reduced by dithionite [Mycolicibacterium smegmatis, Mycolicibacterium smegmatis mc(2)155 / ATCC 700084]; NADH + H2O2 -> ? [Mycolicibacterium smegmatis, Mycolicibacterium smegmatis mc(2)155 / ATCC 700084]; NADPH + H2O2 -> ? [Mycolicibacterium smegmatis]; o-dianisidine + H2O2 -> oxidized o-dianisidine + H2O [Mycolicibacterium smegmatis, Mycolicibacterium smegmatis mc(2)155 / ATCC 700084]; o-dianisidine + tert-butyl hydroperoxide -> oxidized o-dianisidine + ? [Mycolicibacterium smegmatis]; pyrogallol + H2O2 -> ? + H2O [Mycolicibacterium smegmatis, Mycolicibacterium smegmatis mc(2)155 / ATCC 700084]
Cofactors: heme (catalase-peroxidase contains 2 heme molecules per tetramer) [Mycolicibacterium smegmatis]
Inhibitors (-): isoniazid (i.e. isonicotinic acid hydrazide, strong competitive inhibition) [Mycolicibacterium smegmatis]; Isonicotinic acid hydrazide [Mycolicibacterium smegmatis]; KCN (competitive inhibition against tert-butyl hydroperoxide) [Mycolicibacterium smegmatis]; not inhibited by 3-amino-1,2,4-triazole, nicotinamide, isonicotinamide or pyrazinamide [Mycolicibacterium smegmatis]; NaN3 (weak competitive inhibition against o-dianisidine) [Mycolicibacterium smegmatis]; nicotinic acid hydrazide (strong competitive inhibition) [Mycolicibacterium smegmatis]
Ki: 0.003 mM for KCN (using tert-butyl hydroperoxide as substrate, in 50 mM phosphate buffer, pH 7.0, at 25°C) [Mycolicibacterium smegmatis]; 0.0043 mM for Isonicotinic acid hydrazide (using o-dianisidine as substrate, in 50 mM phosphate buffer, pH 7.0, at 25°C) [Mycolicibacterium smegmatis]; 0.0053 mM for nicotinic acid hydrazide (using o-dianisidine as substrate, in 50 mM phosphate buffer, pH 7.0, at 25°C) [Mycolicibacterium smegmatis]; 1.1 mM for NaN3 (using o-dianisidine as substrate, in 50 mM phosphate buffer, pH 7.0, at 25°C) [Mycolicibacterium smegmatis]
KM: 0.11 mM for 2,2'-azino-bis(3-ethylbenzthiazoline-6-sulfonic acid) (peroxidatic activity, in 50 mM phosphate buffer, pH 7.0, at 25°C) [Mycolicibacterium smegmatis]; 0.14 mM for o-Dianisidine (peroxidatic activity, with hydrogen peroxide as cosubstrate, in 50 mM phosphate buffer, pH 7.0, at 25°C) [Mycolicibacterium smegmatis]; 0.14 mM for o-Dianisidine (peroxidatic activity, with tert-butyl hydroperoxide as cosubstrate, in 50 mM phosphate buffer, pH 7.0, at 25°C) [Mycolicibacterium smegmatis]; 0.17 mM for NADPH (peroxidatic activity, in 50 mM phosphate buffer, pH 7.0, at 25°C) [Mycolicibacterium smegmatis]; 0.23 mM for NADH (peroxidatic activity, in 50 mM phosphate buffer, pH 7.0, at 25°C) [Mycolicibacterium smegmatis]; 0.31 mM for pyrogallol (peroxidatic activity, in 50 mM phosphate buffer, pH 7.0, at 25°C) [Mycolicibacterium smegmatis]; 0.6 mM for H2O2 (catalatic activity, in 50 mM phosphate buffer, pH 7.0, at 25°C) [Mycolicibacterium smegmatis]
Specific activity: 2.5 µmol/min/mg (crude extract, in 50 mM phosphate buffer, pH 7.0, at 25°C) [Mycolicibacterium smegmatis]; 533 µmol/min/mg (after 214fold purification, in 50 mM phosphate buffer, pH 7.0, at 25°C) [Mycolicibacterium smegmatis]
Function: physiological function (catalase-peroxidase is involved in isoniazid activation) [Mycolicibacterium smegmatis]
Subunits: homotetramer (4 * 80000, SDS-PAGE) [Mycolicibacterium smegmatis]; homotetramer (4 * 81889, calculated from amino acid sequence) [Mycolicibacterium smegmatis]
Molecular weight: 80000 Da (4 * 80000, SDS-PAGE) [Mycolicibacterium smegmatis]; 81889 Da (4 * 81889, calculated from amino acid sequence) [Mycolicibacterium smegmatis]; 330000 Da (gel filtration) [Mycolicibacterium smegmatis]
Purification: Q-Sepharose column chromatography, Superdex 200 gel filtration, Mono Q column chromatography, and phenyl-Superose column chromatography [Mycolicibacterium smegmatis]

Nagy, J.M.; Cass, A.E.; Brown, K.A. Purification and characterization of recombinant catalase-peroxidase, which confers isoniazid sensitivity in Mycobacterium tuberculosis (1997), J. Biol. Chem., 272, 31265-31271.
Organisms: Mycobacterium tuberculosis
Substrates and products: 2,2'-azino-bis(3-ethylbenzthiazoline-6-sulfonic acid) + H2O2 -> oxidized 2,2'-azino-bis(3-ethylbenzthiazoline-6-sulfonic acid) + H2O; 2,2'-azino-bis(3-ethylbenzthiazoline-6-sulfonic acid) + tert-butyl hydroperoxide -> oxidized 2,2'-azino-bis(3-ethylbenzthiazoline-6-sulfonic acid) + ?; H2O2 -> O2 + H2O
Cofactors: heme (the enzyme contains approximately 0.5 heme per dimer)
KM: 0.96 mM for 2,2'-azino-bis(3-ethylbenzthiazoline-6-sulfonic acid) (peroxidatic activity, using tert-butyl hydroperoxide as cosubstrate, in 10 mM K2HPO4/KH2PO4 (pH 7.5), at 25°C); 30 mM for H2O2 (catalatic activity, in 10 mM K2HPO4/KH2PO4 (pH 7.5), at 25°C)
kcat: 4.5 s-1 for 2,2'-azino-bis(3-ethylbenzthiazoline-6-sulfonic acid) (peroxidatic activity, using tert-butyl hydroperoxide as cosubstrate, in 10 mM K2HPO4/KH2PO4 (pH 7.5), at 25°C); 2300 s-1 for H2O2 (catalatic activity, in 10 mM K2HPO4/KH2PO4 (pH 7.5), at 25°C)
Function: physiological function (catalase-peroxidase confers isoniazid (isonicotinic acid hydrazide) sensitivity in Mycobacterium tuberculosis)
Subunits: homodimer (2 * 80000, SDS-PAGE)
Molecular weight: 80000 Da (2 * 80000, SDS-PAGE)
pI: 3.7-3.8 (isoelectric focusing)
Cloning: expressed in Escherichia coli strain UM255
Purification: DEAE-Sepharose column chromatography, Mono Q column chromatography, and Superdex 200 gel filtration
Names used: KatG

Bertrand, T.; Eady, N.A.; Jones, J.N.; Jesmin, J.N.; Nagy, J.M.; Jamart-Gregoire, B.; Raven, E.L.; Brown, K.A. Crystal structure of Mycobacterium tuberculosis catalase-peroxidase (2004), J. Biol. Chem., 279, 38991-38999.
Organisms: Mycobacterium tuberculosis, Mycobacterium tuberculosis H37Rv
Protein: katG (P9WIE5) [Mycobacterium tuberculosis, Mycobacterium tuberculosis H37Rv]
Substrates and products: 2,2'-azino-bis(3-ethylbenzthiazoline-6-sulfonic acid) + H2O2 -> oxidized 2,2'-azino-bis(3-ethylbenzthiazoline-6-sulfonic acid) + H2O [Mycobacterium tuberculosis, Mycobacterium tuberculosis H37Rv]; H2O2 -> O2 + H2O [Mycobacterium tuberculosis, Mycobacterium tuberculosis H37Rv]; o-dianisidine + H2O2 -> oxidized o-dianisidine + H2O [Mycobacterium tuberculosis, Mycobacterium tuberculosis H37Rv]
Cofactors: heme (a heme-dependent enzyme) [Mycobacterium tuberculosis]
Subunits: homodimer (x-ray crystallography) [Mycobacterium tuberculosis]
Crystal structure: hanging drop vapor diffusion method, using 4% (w/v) polyethylene glycol 3350 and 0.1 M sodium acetate (pH 4.6), at 20°C [Mycobacterium tuberculosis]
Cloning: expressed in Escherichia coli strain UM255 [Mycobacterium tuberculosis]
Purification: DEAE-Sepharose column chromatography, Superdex 200 gel filtration, and Resource Q column chromatography [Mycobacterium tuberculosis]
Application: medicine (catalase-peroxidase activates the core anti-tuberculosis drug isoniazid) [Mycobacterium tuberculosis]

Wiseman, B.; Colin, J.; Smith, A.T.; Ivancich, A.; Loewen, P.C. Mechanistic insight into the initiation step of the reaction of Burkholderia pseudomallei catalase-peroxidase with peroxyacetic acid (2009), J. Biol. Inorg. Chem., 14, 801-811.
Organisms: Burkholderia pseudomallei
Substrates and products: 2,2'-azino-bis(3-ethylbenzthiazoline-6-sulfonic acid) + H2O2 -> oxidized 2,2'-azino-bis(3-ethylbenzthiazoline-6-sulfonic acid) + H2O; 3-chloroperoxybenzoic acid -> ?; H2O2 -> O2 + H2O; peroxyacetic acid -> ?
Cofactors: heme
Variants: D141A (the mutant lacks an aspartate at the entrance to the heme cavity. The reaction with peroxyacetic acid proceeds much faster than for the wild type enzyme); D141A/R108A (the reaction with peroxyacetic acid is clearly slower than for mutant D141A); R108A (the reaction with peroxyacetic acid is clearly slower than for mutant D141A); W330F (the mutant exhibits slightly reduced catalase- and peroxidase-specific activities but a faster peroxidase turnover rate compared to the wild type enzyme)
Names used: KatG

Wengenack, N.L.; Uhl, J.R.; St Amand, A.L.; Tomlinson, A.J.; Benson, L.M.; Naylor, S.; Kline, B.C.; Cockerill, F.R.; Rusnak, F. Recombinant Mycobacterium tuberculosis KatG(S315T) is a competent catalase-peroxidase with reduced activity toward isoniazid (1997), J. Infect. Dis., 176, 722-727.
Organisms: Mycobacterium tuberculosis
Substrates and products: H2O2 -> O2 + H2O; isoniazid + H2O2 -> oxidized isoniazid + H2O; o-dianisidine + tert-butyl hydroperoxide -> o-dianisidine quinonediimine + ?
Cofactors: heme (1.1 hemes per subunit for wild type KatG)
KM: 0.07 mM for H2O2 (mutant enzyme S315T, catalase activity, in 50 mM sodium phosphate buffer (pH 7.5), at 37°C); 0.07 mM for H2O2 (wild type enzyme, catalase activity, in 50 mM sodium phosphate buffer (pH 7.5), at 37°C); 0.08 mM for isoniazid (mutant enzyme S315T, in 50 mM sodium phosphate buffer (pH 7.5), at 37°C); 0.43 mM for isoniazid (wild type enzyme, in 50 mM sodium phosphate buffer (pH 7.5), at 37°C)
kcat: 0.057 s-1 for isoniazid (wild type enzyme, in 50 mM sodium phosphate buffer (pH 7.5), at 37°C); 0.081 s-1 for isoniazid (mutant enzyme S315T, in 50 mM sodium phosphate buffer (pH 7.5), at 37°C); 1.2 s-1 for o-Dianisidine (mutant enzyme S315T, peroxidase activity, in 50 mM sodium phosphate buffer (pH 7.5), at 37°C); 2 s-1 for o-Dianisidine (wild type enzyme, peroxidase activity, in 50 mM sodium phosphate buffer (pH 7.5), at 37°C); 2100 s-1 for H2O2 (mutant enzyme S315T, catalase activity, in 50 mM sodium phosphate buffer (pH 7.5), at 37°C); 5800 s-1 for H2O2 (wild type enzyme, catalase activity, in 50 mM sodium phosphate buffer (pH 7.5), at 37°C)
kcat/KM: 19 mM-1 s-1 for o-Dianisidine (mutant enzyme S315T, peroxidase activity, in 50 mM sodium phosphate buffer (pH 7.5), at 37°C); 32 mM-1 s-1 for o-Dianisidine (wild type enzyme, peroxidase activity, in 50 mM sodium phosphate buffer (pH 7.5), at 37°C); 160 mM-1 s-1 for H2O2 (mutant enzyme S315T, catalase activity, in 50 mM sodium phosphate buffer (pH 7.5), at 37°C); 1000 mM-1 s-1 for H2O2 (wild type enzyme, catalase activity, in 50 mM sodium phosphate buffer (pH 7.5), at 37°C)
Variants: S315T (the mutant is a competent catalase-peroxidase with reduced activity toward isoniazid. The catalase activity is reduced 6fold and the peroxidase activity is decreased less than 2fold compared with the activities for the wild type enzyme)
Cloning: expressed in Escherichia coli UM2 cells
Purification: DEAE-Sepharose column chromatography, Sephacryl S300 gel filtration, and MonoQ HR5/5 column chromatography
Names used: KatG

Smulevich, G.; Jakopitsch, C.; Droghetti, E.; Obinger, C. Probing the structure and bifunctionality of catalase-peroxidase (KatG) (2006), J. Inorg. Biochem., 100, 568-585.
Organisms: Burkholderia pseudomallei, Escherichia coli, Mycobacterium tuberculosis, Mycobacterium tuberculosis H37Rv, Synechococcus sp., Synechococcus sp. PCC 7942
Protein: katG (Q939D2) [Burkholderia pseudomallei]; katG (P9WIE5) [Mycobacterium tuberculosis, Mycobacterium tuberculosis H37Rv]; katG (Q31MN3) [Synechococcus sp., Synechococcus sp. PCC 7942]
Cofactors: heme [Escherichia coli, Burkholderia pseudomallei, Mycobacterium tuberculosis]; heme (ferric and ferrous KatG show predominant five-coordinate high-spin heme. However, the ferric form shows also small amounts of both six-coordinate high-spin and six-coordinate low-spin, and the ferrous form also exhibits a 6-coordinate low-spin heme) [Synechococcus sp.]
Variants: D141A (the mutant shows 1.5% of wild type catalase activity and 132% of wild type peroxidase activity) [Burkholderia pseudomallei]; D141E (the mutant shows 80% of wild type catalase activity and 143% of wild type peroxidase activity) [Burkholderia pseudomallei]; D141N (the mutant shows 10% of wild type catalase activity and 123% of wild type peroxidase activity) [Burkholderia pseudomallei]; D152N (the mutant shows 2.7% of wild type catalase activity and 234% of wild type peroxidase activity) [Synechococcus sp.]; D152S (the mutant shows 5.7% of wild type catalase activity and 237% of wild type peroxidase activity) [Synechococcus sp.]; D152W (the mutant shows 0.6% of wild type catalase activity and 672% of wild type peroxidase activity) [Synechococcus sp.]; D402E (the mutant shows 0.6% of wild type catalase activity and 65% of wild type peroxidase activity) [Synechococcus sp.]; D402N (the mutant shows 0.5% of wild type catalase activity and 56% of wild type peroxidase activity) [Synechococcus sp.]; E253D (the mutant shows 42% of wild type catalase activity and 280% of wild type peroxidase activity) [Synechococcus sp.]; E253Q (the mutant shows 25% of wild type catalase activity and 96% of wild type peroxidase activity) [Synechococcus sp.]; H106C (the mutant shows 0.01% of wild type catalase activity and 1.7% of wild type peroxidase activity) [Escherichia coli]; H106Y (the mutant shows 0.008% of wild type catalase activity and 2.7% of wild type peroxidase activity) [Escherichia coli]; H108Q (the mutant shows 0.03% of wild type catalase activity and 47% of wild type peroxidase activity) [Mycobacterium tuberculosis]; H112A (the mutant shows 0.02% of wild type catalase activity and 2.3% of wild type peroxidase activity) [Burkholderia pseudomallei]; H112N (the mutant shows 0.05% of wild type catalase activity and 2.3% of wild type peroxidase activity) [Burkholderia pseudomallei]; H123E (the mutant shows 0.03% of wild type catalase activity and 13% of wild type peroxidase activity) [Synechococcus sp.]; H123Q (the mutant shows 0.02% of wild type catalase activity and 7.4% of wild type peroxidase activity) [Synechococcus sp.]; H257Y (the mutant shows 0.05% of wild type catalase activity and 1.8% of wild type peroxidase activity) [Escherichia coli]; H290Q (the mutant shows 0.09% of wild type catalase activity and 5.6% of wild type peroxidase activity) [Synechococcus sp.]; I248F (the mutant shows 12% of wild type catalase activity and 124% of wild type peroxidase activity) [Synechococcus sp.]; M264A (the mutant shows 0.15% of wild type catalase activity and 160% of wild type peroxidase activity) [Burkholderia pseudomallei]; M264L (the mutant shows 0.02% of wild type catalase activity and 140% of wild type peroxidase activity) [Burkholderia pseudomallei]; M275I (the mutant shows 0.6% of wild type catalase activity and 640% of wild type peroxidase activity) [Synechococcus sp.]; N153A (the mutant shows 6% of wild type catalase activity and 60% of wild type peroxidase activity) [Synechococcus sp.]; N153D (the mutant shows 17% of wild type catalase activity and 130% of wild type peroxidase activity) [Synechococcus sp.]; N251L (the mutant shows 33% of wild type catalase activity and 415% of wild type peroxidase activity) [Synechococcus sp.]; P252A (the mutant shows 110% of wild type catalase activity and 97% of wild type peroxidase activity) [Synechococcus sp.]; R102C (the mutant shows 0.5% of wild type catalase activity and 10% of wild type peroxidase activity) [Escherichia coli]; R102K (the mutant shows 1.8% of wild type catalase activity and 13% of wild type peroxidase activity) [Escherichia coli]; R102L (the mutant shows 1% of wild type catalase activity and 13% of wild type peroxidase activity) [Escherichia coli]; R104L (the mutant shows 0.06% of wild type catalase activity and 200% of wild type peroxidase activity) [Mycobacterium tuberculosis]; R108A (the mutant shows 31% of wild type catalase activity and 23% of wild type peroxidase activity) [Burkholderia pseudomallei]
Variants: R108K (the mutant shows 8% of wild type catalase activity and 21% of wild type peroxidase activity) [Burkholderia pseudomallei]; R119A (the mutant shows 15% of wild type catalase activity and 12% of wild type peroxidase activity) [Synechococcus sp.]; R119N (the mutant shows 0.5% of wild type catalase activity and 5% of wild type peroxidase activity) [Synechococcus sp.]; R418L (the mutant shows 0.6% of wild type catalase activity and 192% of wild type peroxidase activity) [Mycobacterium tuberculosis]; R426A (the mutant shows 4.3% of wild type catalase activity and 99% of wild type peroxidase activity) [Burkholderia pseudomallei]; R426K (the mutant shows 70% of wild type catalase activity and 97% of wild type peroxidase activity) [Burkholderia pseudomallei]; R439A (the mutant shows 4.9% of wild type catalase activity and 12% of wild type peroxidase activity) [Synechococcus sp.]; R439N (the mutant shows 3.1% of wild type catalase activity and 100% wild type peroxidase activity) [Synechococcus sp.]; S315T (the mutant shows 52% of wild type catalase activity and 50% of wild type peroxidase activity) [Mycobacterium tuberculosis]; S324T (the mutant shows 109% of wild type catalase activity and 94% of wild type peroxidase activity) [Burkholderia pseudomallei]; S335T (the mutant shows 99% of wild type catalase activity and 103% of wild type peroxidase activity) [Synechococcus sp.]; W105F (the mutant shows 0.1% of wild type catalase activity and 288% of wild type peroxidase activity) [Escherichia coli]; W105L (the mutant shows 0.3% of wild type catalase activity and 197% of wild type peroxidase activity) [Escherichia coli]; W111F (the mutant shows 0.05% of wild type catalase activity and 75% of wild type peroxidase activity) [Burkholderia pseudomallei]; W122A (the mutant shows no catalase activity and 100% wild type peroxidase activity) [Synechococcus sp.]; W122F (the mutant shows no catalase activity and 90% of wild type peroxidase activity) [Synechococcus sp.]; W321F (the mutant shows 38% of wild type catalase activity and 18% of wild type peroxidase activity) [Mycobacterium tuberculosis]; W341A (the mutant shows 0.5% of wild type catalase activity and 25% of wild type peroxidase activity) [Synechococcus sp.]; W341F (the mutant shows 42% of wild type catalase activity and 190% of wild type peroxidase activity) [Synechococcus sp.]; Y229F (the mutant shows 0.002% of wild type catalase activity and 1360% of wild type peroxidase activity) [Mycobacterium tuberculosis]; Y238A (the mutant shows 0.05% of wild type catalase activity and 140% of wild type peroxidase activity) [Burkholderia pseudomallei]; Y238F (the mutant shows 0.15% of wild type catalase activity and 64% of wild type peroxidase activity) [Burkholderia pseudomallei]; Y249F (the mutant shows 0.17% of wild type catalase activity and 121% of wild type peroxidase activity) [Synechococcus sp.]
pH optimum: 5.5 (peroxidase activity of KatG) [Escherichia coli, Burkholderia pseudomallei, Mycobacterium tuberculosis, Synechococcus sp.]
Cloning: expressed in Escherichia coli [Synechococcus sp.]
Names used: KatG [Escherichia coli, Burkholderia pseudomallei, Mycobacterium tuberculosis, Synechococcus sp.]